EC 2.3.2.19: ribostamycin 4-(gamma-L-glutamylamino)-(S)-2-hydroxybutanoate transferase

Reaction catalysed:
- 4-(gamma-L-glutamylamino)-(2S)-2-hydroxybutanoyl-[BtrI ACP] + ribostamycin = gamma-L-glutamyl-butirosin B + holo-[BtrI ACP] + H(+)
Other names: ribostamycin:4-(gamma-L-glutamylamino)-(S)-2-hydroxybutanoyl-[BtrI acyl-carrier protein] 4-(gamma-L-glutamylamino)-(S)-2-hydroxybutanoate transferase
Comments:
- The enzyme attaches the side chain of the aminoglycoside antibiotics of the butirosin family.
- The side chain confers resistance against several aminoglycoside-modifying enzymes.
Class: Transferases (EC 2.-.-.-) > Acyltransferases (EC 2.3.-.-) > Aminoacyltransferases (EC 2.3.2.-)
Rhea reactions: 4-(gamma-L-glutamylamino)-(2S)-2-hydroxybutanoyl-[BtrI ACP] + ribostamycin = gamma-L-glutamyl-butirosin B + holo-[BtrI ACP] + H(+) (RHEA:53964)
Pathways recorded on its proteins:
- Antibiotic biosynthesis; butirosin biosynthesis (1)

Swiss-Prot proteins (1 in 1 organisms):
- Niallia circulans (Bacillus circulans): btrH (Q4H4E9)
